Pathway figure: Metabolic pathways enriched by DEGs between the EPG and PPG
Paper: Maternal gastrointestinal microbiome shapes gut microbial function and resistome of newborns in a cow-to-calf model. Yimin Zhuang, et al. Microbiome. 2024;12(NA). PMC11495063, F4
Candidate Homo sapiens genes, from OCR of the figure and alias matching: GALM, MINPP1, PDX1, SDHA, PC, SDHB, ACSS1, MCEE, HEXA, NEU1

Caption: Metabolic pathways enriched by DEGs between the EPG and PPG. A Enriched metabolic pathways involved in starch and sucrose metabolism, glycolysis, vitamin metabolism, VFA metabolism, and methane metabolism in the rumen microbiome. B Enriched metabolic pathways involved in starch and sucrose metabolism, glycolysis, N-glycan biosynthesis, and glycosphingolipid biosynthesis shared by the rumen and meconium microbiome
